MNXR180768: Digalactosyldiacylglycerol synthase (18:1(9Z)/16:0)

Reaction: UDP + Digalactosyldiacylglycerol (1-(9Z)-octadecenoyl,2-hexadecanoyl, 18:1(9Z)/16:0) = UDP-alpha-D-galactose + Monogalactosyldiacylglycerol (1-(9Z)-octadecenoyl,2-hexadecanoyl, 18:1(9Z)/16:0)
Not balanced or not checked.
Compounds:
- UDP (MNXM1102128; chebi:58223), C9H11N2O12P2, charge -3, SMILES O=C1C=CN([C@@H]2O[C@H](COP(=O)([O-])OP(=O)([O-])[O-])[C@@H](O)[C@H]2O)C(=O)N1
- Digalactosyldiacylglycerol (1-(9Z)-octadecenoyl,2-hexadecanoyl, 18:1(9Z)/16:0) (MNXM146272; biggM:dgdg1819Z160)
- UDP-alpha-D-galactose (MNXM1104754; chebi:66914), C15H22N2O17P2, charge -2, SMILES O=C1C=CN([C@@H]2O[C@H](COP(=O)([O-])OP(=O)([O-])O[C@H]3O[C@H](CO)[C@H](O)[C@H](O)[C@H]3O)[C@@H](O)[C@H]2O)C(=O)N1
- Monogalactosyldiacylglycerol (1-(9Z)-octadecenoyl,2-hexadecanoyl, 18:1(9Z)/16:0) (MNXM146593; biggM:mgdg1819Z160)

The same reaction in each source database:
- BiGG DGDGS1819Z160 (Digalactosyldiacylglycerol synthase (18:1(9Z)/16:0)): Digalactosyldiacylglycerol (1-(9Z)-octadecenoyl,2-hexadecanoyl, 18:1(9Z)/16:0) + H+ + UDP C9H11N2O12P2 = Monogalactosyldiacylglycerol (1-(9Z)-octadecenoyl,2-hexadecanoyl, 18:1(9Z)/16:0) + UDPgalactose
- ModelSEED rxn34914 (digalactosyldiacylglycerol synthase (18:1(9Z)/16:0); R_DGDGS1819Z160): UDP-galactose + Monogalactosyldiacylglycerol (1-(9Z)-octadecenoyl,2-hexadecanoyl, 18:1(9Z)/16:0) = UDP + H+ + Digalactosyldiacylglycerol (1-(9Z)-octadecenoyl,2-hexadecanoyl, 18:1(9Z)/16:0)
